5-chlorocarbonyl-2-hydroxy-penta-2,4-dienate (cpd22887) in ModelSEED biochemistry

formula C6H4ClO4, charge -1, mass 176.0; SMILES O=C(Cl)/C=C/C=C(\O)C(=O)[O-]; InChIKey CYWRXIILQMXSGY-TZFCGSKZSA-M

MetaCyc CPD-11210

Formed in:
- O2 + 3-Chlorocatechol => H+ + 5-chlorocarbonyl-2-hydroxy-penta-2,4-dienate (rxn20893)
Consumed in:
- H2O + 5-chlorocarbonyl-2-hydroxy-penta-2,4-dienate => 2 H+ + Cl- + 2-Hydroxymuconate (rxn20894)
- H2O + 5-chlorocarbonyl-2-hydroxy-penta-2,4-dienate => 2 H+ + Cl- + (2Z,4E)-2-hydroxyhexa-2,4-dienedioate (rxn46751)